A drug

Efficacy:
  Disinfectant (topical)

This drug is Ethanol (JP19).
KEGG drug D06542

Classification:
  Anatomical Therapeutic Chemical (ATC) classification > D DERMATOLOGICALS > D08 ANTISEPTICS AND DISINFECTANTS > D08A ANTISEPTICS AND DISINFECTANTS > D08AX Other antiseptics and disinfectants > D08AX08 Ethanol
  Anatomical Therapeutic Chemical (ATC) classification > V VARIOUS > V03 ALL OTHER THERAPEUTIC PRODUCTS > V03A ALL OTHER THERAPEUTIC PRODUCTS > V03AB Antidotes > V03AB16 Ethanol
  Anatomical Therapeutic Chemical (ATC) classification > V VARIOUS > V03 ALL OTHER THERAPEUTIC PRODUCTS > V03A ALL OTHER THERAPEUTIC PRODUCTS > V03AZ Nerve depressants > V03AZ01 Ethanol
  Therapeutic category of drugs in Japan > 2  Agents affecting individual organs > 26  Epidermides > 261  Antimicrobial agents > 2615  Alcohols
  Classification of Japanese OTC drugs > Agents for integumentary system > 54 Disinfectants (incl. special bandages)
  Classification of Japanese OTC drugs > Agents for integumentary system > 56 Purulent skin remedies
  Risk category of Japanese OTC drugs > Second-class OTC drugs > Inorganic and organic chemicals > Ethanol
  Risk category of Japanese OTC drugs > Third-class OTC drugs > Inorganic and organic chemicals > Ethanol
  Drugs listed in the Japanese Pharmacopoeia > Chemicals

Comment:
  Ethanol is included 95.1 - 96.9 volume percent Alcohol.
  Same as: C00469
  Therapeutic category: 2615
  ATC code: D08AX08 V03AB16 V03AZ01
  Chemical structure group: DG00430
  Product (DG00430): D00068<JP/US> D04855<JP> D06542<JP>
  Product (mixture): D04732<JP> D04744<JP> D06620<JP>

Cross-references:
  PubChem: 47208198
  ChEBI: 16236
